# hydroxymethylglutaryl-CoA synthase
EC 2.3.3.10
Class: Transferases > Acyltransferases > Acyl groups converted into alkyl groups on transfer
Systematic name: acetyl-CoA:acetoacetyl-CoA C-acetyltransferase (thioester-hydrolysing, carboxymethyl-forming)
Also called: (S)-3-hydroxy-3-methylglutaryl-CoA acetoacetyl-CoA-lyase (CoA-acetylating); 3-hydroxy-3-methylglutaryl CoA synthetase; 3-hydroxy-3-methylglutaryl coenzyme A synthase; 3-hydroxy-3-methylglutaryl coenzyme A synthetase; 3-hydroxy-3-methylglutaryl-CoA synthase; 3-hydroxy-3-methylglutaryl-coenzyme A synthase; beta-hydroxy-beta-methylglutaryl-CoA synthase; HMG-CoA synthase; acetoacetyl coenzyme A transacetase; hydroxymethylglutaryl coenzyme A synthase; hydroxymethylglutaryl coenzyme A-condensing enzyme

[Reaction]
acetyl-CoA + H2O + acetoacetyl-CoA = (S)-3-hydroxy-3-methylglutaryl-CoA + CoA

[Reactions in KEGG]
(S)-3-Hydroxy-3-methylglutaryl-CoA + CoA <=> Acetyl-CoA + H2O + Acetoacetyl-CoA (R01978)

[Substrates]
acetyl-CoA; H2O; acetoacetyl-CoA

[Products]
(S)-3-hydroxy-3-methylglutaryl-CoA; CoA

[Pathways]
Valine, leucine and isoleucine degradation (map00280)
Butanoate metabolism (map00650)
Terpenoid backbone biosynthesis (map00900)
Metabolic pathways (map01100)
Biosynthesis of secondary metabolites (map01110)

[Orthologs]
hydroxymethylglutaryl-CoA synthase (HMGCS, K01641): human HMGCS1, HMGCS2; budding yeast ERG13; Arabidopsis HMGS

[History]
EC 2.3.3.10 created 1961 as EC 4.1.3.5, transferred 2002 to EC 2.3.3.10

[References]
RUDNEY H. The biosynthesis of beta-hydroxy-beta-methylglutaric acid. J Biol Chem 227:363-77 (1957) PMID:13449080
